MNXR123794: reaction in the MetaNetX namespace

Reaction: L-lysine (MNXM1364268) + 2-oxoglutarate (MNXM1368744) = L-glutamate (MNXM741173) + 6-amino-2-oxohexanoate (MNXM916)
Mass and charge balanced.
Compounds:
- L-lysine (MNXM1364268; chebi:32551), C6H15N2O2, charge 1, SMILES [NH3+]CCCC[C@H]([NH3+])C(=O)[O-]
- 2-oxoglutarate (MNXM1368744; chebi:16810), C5H4O5, charge -2, SMILES O=C([O-])CCC(=O)C(=O)[O-]
- L-glutamate (MNXM741173; chebi:29985), C5H8NO4, charge -1, SMILES [NH3+][C@@H](CCC(=O)[O-])C(=O)[O-]
- 6-amino-2-oxohexanoate (MNXM916; chebi:58183), C6H11NO3, charge 0, SMILES [NH3+]CCCCC(=O)C(=O)[O-]
EC numbers: 2.6.1

The same reaction in each source database:
- MetaCyc RXN66-565: L-lysine + 2-oxoglutarate <=> 6-amino-2-oxohexanoate + L-glutamate
- ModelSEED rxn44879: 2-Oxoglutarate + L-Lysine = L-Glutamate + 2-Oxo-6-aminocaproate
